Organism: Cardamine amara (Large bitter-cress)

Member: Chalcone synthase, gene CHS, UniProt Q9SEP2, EC 2.3.1.74
  (E)-4-coumaroyl-CoA + 3 malonyl-CoA + 3 H(+) = 2',4,4',6'-tetrahydroxychalcone + 3 CO2 + 4 CoA [RHEA:11128]

Pathway: flavonoid biosynthesis (secondary metabolite biosynthesis) in Cardamine amara (Large bitter-cress).
